fluoranthene
Danio rerio, Comparative Toxicogenomics Database, MeSH C007738

Fluoranthene results in increased expression of protein:
- cyp1a (PMID 29094189)

Interactions in context:
- [Benzo(a)pyrene co-treated with fluoranthene] affects the expression of ACSF2 mRNA (PMID 25412620)
- [Benzo(a)pyrene co-treated with fluoranthene] affects the expression of ADKB mRNA (PMID 25412620)
- AHR2 affects the reaction [[Benzo(a)pyrene co-treated with fluoranthene] results in decreased expression of FOS mRNA] (PMID 25412620)
- AHR2 mutant form inhibits the reaction [fluoranthene promotes the reaction [benzo(k)fluoranthene results in increased expression of CYP1A mRNA]] (PMID 21600235)
- AHR2 mutant form inhibits the reaction [fluoranthene promotes the reaction [benzo(k)fluoranthene results in increased expression of CYP1B1 mRNA]] (PMID 21600235)
- AHR2 mutant form inhibits the reaction [fluoranthene promotes the reaction [benzo(k)fluoranthene results in increased expression of CYP1C1 mRNA]] (PMID 21600235)
- AHR2 mutant form inhibits the reaction [fluoranthene promotes the reaction [benzo(k)fluoranthene results in increased expression of GPX1A mRNA]] (PMID 21600235)
- AHR2 mutant form inhibits the reaction [fluoranthene promotes the reaction [benzo(k)fluoranthene results in increased expression of GSTP2 mRNA]] (PMID 21600235)
- AHR2 results in increased susceptibility to [Benzo(a)pyrene co-treated with fluoranthene] (PMID 25412620)
- fluoranthene inhibits the reaction [[6-fluorotestosterone co-treated with Norgestrel] binds to and results in increased activity of AR protein] (PMID 33049310)
- [Benzo(a)pyrene co-treated with fluoranthene] results in decreased expression of ATP2A1 mRNA (PMID 25412620)
- [Benzo(a)pyrene co-treated with fluoranthene] results in decreased expression of BMP4 mRNA (PMID 25412620)
- [Benzo(a)pyrene co-treated with fluoranthene] results in increased expression of CALB2B mRNA (PMID 25412620)
- [Benzo(a)pyrene co-treated with fluoranthene] results in increased expression of CALCRLA mRNA (PMID 25412620)
- [Benzo(a)pyrene co-treated with fluoranthene] results in decreased expression of CASQ1B mRNA (PMID 25412620)
- [Benzo(a)pyrene co-treated with fluoranthene] results in increased expression of CDH10 mRNA (PMID 25412620)
- [Benzo(a)pyrene co-treated with fluoranthene] affects the expression of CTNS mRNA (PMID 25412620)
- [Benzo(a)pyrene co-treated with fluoranthene] affects the expression of CYP1A mRNA (PMID 25412620)
- [fluoranthene co-treated with chrysene co-treated with naphthalene co-treated with acenaphthene co-treated with phenanthrene co-treated with fluorene co-treated with 2-methylnaphthalene] results in increased expression of CYP1A protein (PMID 29630969)
- fluoranthene promotes the reaction [benzo(k)fluoranthene results in increased expression of CYP1A mRNA] (PMID 21600235)
- [pyrene co-treated with fluoranthene co-treated with retene co-treated with benz(a)anthracene co-treated with chrysene co-treated with naphthalene co-treated with acenaphthene co-treated with phenanthrene co-treated with fluorene] results in increased expression of CYP1A protein (PMID 29630969)
- fluoranthene promotes the reaction [benzo(k)fluoranthene results in increased expression of CYP1B1 mRNA] (PMID 21600235)
- fluoranthene promotes the reaction [benzo(k)fluoranthene results in increased expression of CYP1C1 mRNA] (PMID 21600235)
- [Benzo(a)pyrene co-treated with fluoranthene] affects the expression of DLX3B mRNA (PMID 25412620)
- [Benzo(a)pyrene co-treated with fluoranthene] affects the expression of DNAAF4 mRNA (PMID 25412620)
- [Benzo(a)pyrene co-treated with fluoranthene] affects the expression of EIF4E1B mRNA (PMID 25412620)
- [Benzo(a)pyrene co-treated with fluoranthene] affects the expression of ELOCA mRNA (PMID 25412620)
- fluoranthene binds to and results in increased activity of ESR2B protein (PMID 33049310)
- [Benzo(a)pyrene co-treated with fluoranthene] affects the expression of FHIP2A mRNA (PMID 25412620)
- [Benzo(a)pyrene co-treated with fluoranthene] affects the expression of FICD mRNA (PMID 25412620)
- [Benzo(a)pyrene co-treated with fluoranthene] results in decreased expression of FOS mRNA (PMID 25412620)
- [Benzo(a)pyrene co-treated with fluoranthene] affects the expression of FOXK2 mRNA (PMID 25412620)
- fluoranthene promotes the reaction [benzo(k)fluoranthene results in increased expression of GPX1A mRNA] (PMID 21600235)
- [Benzo(a)pyrene co-treated with fluoranthene] affects the expression of GRM1A mRNA (PMID 25412620)
- [Benzo(a)pyrene co-treated with fluoranthene] affects the expression of GSTP1 mRNA (PMID 25412620)
- fluoranthene promotes the reaction [Benzo(a)pyrene results in increased expression of GSTP2 mRNA] (PMID 22269188)
- fluoranthene promotes the reaction [benzo(k)fluoranthene results in increased expression of GSTP2 mRNA] (PMID 21600235, 22269188)
- GSTP2 results in decreased susceptibility to [fluoranthene co-treated with Benzo(a)pyrene] (PMID 22269188)
- GSTP2 results in decreased susceptibility to [fluoranthene co-treated with benzo(b)fluoranthene] (PMID 22269188)
- [Benzo(a)pyrene co-treated with fluoranthene] affects the expression of HRG mRNA (PMID 25412620)
- [Benzo(a)pyrene co-treated with fluoranthene] affects the expression of MCM9 mRNA (PMID 25412620)
- [Benzo(a)pyrene co-treated with fluoranthene] affects the expression of MTIF2 mRNA (PMID 25412620)
- [Benzo(a)pyrene co-treated with fluoranthene] results in increased expression of MYLPFA mRNA (PMID 25412620)
- [Benzo(a)pyrene co-treated with fluoranthene] affects the expression of NBN mRNA (PMID 25412620)
- [Benzo(a)pyrene co-treated with fluoranthene] affects the expression of NDEL1A mRNA (PMID 25412620)
- [Benzo(a)pyrene co-treated with fluoranthene] affects the expression of NELFA mRNA (PMID 25412620)
- [Benzo(a)pyrene co-treated with fluoranthene] affects the expression of NEUROD6B mRNA (PMID 25412620)
- [Benzo(a)pyrene co-treated with fluoranthene] affects the expression of NUB1 mRNA (PMID 25412620)
- [Benzo(a)pyrene co-treated with fluoranthene] results in increased expression of PCDH17 mRNA (PMID 25412620)
- [Benzo(a)pyrene co-treated with fluoranthene] results in decreased expression of PDLIM7 mRNA (PMID 25412620)
- [Benzo(a)pyrene co-treated with fluoranthene] affects the expression of PEX11B mRNA (PMID 25412620)
- [Benzo(a)pyrene co-treated with fluoranthene] results in decreased expression of POPDC1 mRNA (PMID 25412620)
- [Benzo(a)pyrene co-treated with fluoranthene] results in increased expression of PVALB2 mRNA (PMID 25412620)
- [Benzo(a)pyrene co-treated with fluoranthene] results in decreased expression of PVALB4 mRNA (PMID 25412620)
- [Benzo(a)pyrene co-treated with fluoranthene] affects the expression of RRP12 mRNA (PMID 25412620)
- [Benzo(a)pyrene co-treated with fluoranthene] affects the expression of RXYLT1 mRNA (PMID 25412620)
- [Benzo(a)pyrene co-treated with fluoranthene] affects the expression of SAMSN1B mRNA (PMID 25412620)
- [Benzo(a)pyrene co-treated with fluoranthene] affects the expression of SLC25A36A mRNA (PMID 25412620)
- [Benzo(a)pyrene co-treated with fluoranthene] results in increased expression of STM mRNA (PMID 25412620)
- [Benzo(a)pyrene co-treated with fluoranthene] results in decreased expression of TNNT2 mRNA (PMID 25412620)
- [Benzo(a)pyrene co-treated with fluoranthene] results in increased expression of TPM4A mRNA (PMID 25412620)
- [Benzo(a)pyrene co-treated with fluoranthene] affects the expression of ZFAND2A mRNA (PMID 25412620)

Effects on cell and tissue processes:
- [Benzo(a)pyrene co-treated with fluoranthene] affects cellular calcium ion homeostasis, in Embryo, Nonmammalian, Heart (PMID 25412620)
- [fluoranthene affects larval behavior] which affects chemosensory behavior (PMID 29094189)
- [pyrene co-treated with fluoranthene co-treated with retene co-treated with benz(a)anthracene co-treated with chrysene co-treated with naphthalene co-treated with acenaphthene co-treated with phenanthrene co-treated with fluorene] results in decreased habituation (PMID 29630969)
- AHR2 affects the reaction [[Benzo(a)pyrene co-treated with fluoranthene] affects heart morphogenesis], in Embryo, Nonmammalian, Heart (PMID 25412620)
- [Benzo(a)pyrene co-treated with fluoranthene] affects heart morphogenesis, in Embryo, Nonmammalian, Heart (PMID 25412620)
- fluoranthene affects larval behavior (PMID 29094189)
- [fluoranthene affects larval behavior] which affects optomotor response (PMID 29094189)
- [fluoranthene affects response to light stimulus] which affects motor behavior (PMID 29630969)
- [[fluoranthene co-treated with chrysene co-treated with naphthalene co-treated with acenaphthene co-treated with phenanthrene co-treated with fluorene co-treated with 2-methylnaphthalene] affects response to light stimulus] which affects motor behavior (PMID 29630969)
- [[pyrene co-treated with fluoranthene co-treated with retene co-treated with benz(a)anthracene co-treated with chrysene co-treated with naphthalene co-treated with acenaphthene co-treated with phenanthrene co-treated with fluorene] affects response to light stimulus] which affects motor behavior (PMID 29630969)
- [pyrene co-treated with fluoranthene co-treated with retene co-treated with benz(a)anthracene co-treated with chrysene co-treated with naphthalene co-treated with acenaphthene co-treated with phenanthrene co-treated with fluorene] affects notochord development, in Notochord (PMID 29630969)
- fluoranthene affects regulation of heart rate, in Embryo, Nonmammalian, Heart (PMID 25412620)
- fluoranthene affects response to light stimulus (PMID 29630969)
- [fluoranthene co-treated with chrysene co-treated with naphthalene co-treated with acenaphthene co-treated with phenanthrene co-treated with fluorene co-treated with 2-methylnaphthalene] affects response to light stimulus (PMID 29630969)
- [pyrene co-treated with fluoranthene co-treated with retene co-treated with benz(a)anthracene co-treated with chrysene co-treated with naphthalene co-treated with acenaphthene co-treated with phenanthrene co-treated with fluorene] affects response to light stimulus (PMID 29630969)
